NUAK1: innate immunity interactions
Curated in InnateDB. Organism: Homo sapiens.

- APP physically associates with NUAK1 (physical association). protein array, PMID 21832049